CRYBG1 (absent in melanoma 1)
Signalling relations curated in SPIKE. Organism: Homo sapiens.

- Upstream: CREB1 activates (+) CRYBG1 by transcription regulation. CREB1 TF target genes [Sherman 2010, PMID 20864035]